SNAP25 (Homo sapiens): relations recorded in PhosphoSitePlus

SNAP25 has its phosphorylation controlled by PRKACA [PMID 17325194, 18171919, 22311984]; PRKCA [PMID 8662851, 10965039, 12164783, 12459461, 15277518, 16978778 and 4 more]; PRKCB [PMID 8662851, 10965039, 12164783, 12459461, 15277518, 16978778 and 1 more].
SNAP25 has its state changed by PRKACA [PMID 17325194, 18171919, 22311984].